Reaction: an L-lysyl-[tRNALys] (MNXM164671) + L-1-PHOSPHATIDYL-GLYCEROL (MNXM730280) = a 1,2-diacyl-sn-glycero-3-phospho-1'-(3'-O-L-lysyl)-sn-glycerol (MNXM6848) + a tRNALys (MNXM90881)
Not balanced or not checked.
Compounds:
- an L-lysyl-[tRNALys] (MNXM164671; metacycM:Charged-LYS-tRNAs), C34H48N13O22P3*, charge -1, SMILES [*]OP(=O)([O-])OC[C@H]1O[C@@H](N2C=CC(N)=NC2=O)[C@H](O)[C@@H]1OP(=O)([O-])OC[C@H]1O[C@@H](N2C=CC(N)=NC2=O)[C@H](O)[C@@H]1OP(=O)([O-])OC[C@H]1O[C@@H](N2C=NC3=C(N)N=CN=C32)[C@H](OC(=O)[C@@H]([NH3+])CCCC[NH3+])[C@@H]1O
- L-1-PHOSPHATIDYL-GLYCEROL (MNXM730280; seedM:cpd27340), C8H12O10P*2, charge -1, SMILES [*]C(=O)OC[C@H](COP(=O)([O-])OC[C@@H](O)CO)OC([*])=O
- a 1,2-diacyl-sn-glycero-3-phospho-1'-(3'-O-L-lysyl)-sn-glycerol (MNXM6848; chebi:75792), C14H26N2O11P*2, charge 1, SMILES [*]C(=O)OC[C@H](COP(=O)([O-])OC[C@@H](O)COC(=O)[C@@H]([NH3+])CCCC[NH3+])OC([*])=O
- a tRNALys (MNXM90881; metacycM:LYS-tRNAs), C28H34N11O21P3*, charge -3, SMILES [*]OP(=O)([O-])OC[C@H]1O[C@@H](N2C=CC(N)=NC2=O)[C@H](O)[C@@H]1OP(=O)([O-])OC[C@H]1O[C@@H](N2C=CC(N)=NC2=O)[C@H](O)[C@@H]1OP(=O)([O-])OC[C@H]1O[C@@H](N2C=NC3=C(N)N=CN=C32)[C@H](O)[C@@H]1O

The same reaction in each source database:
- ModelSEED: Charged-LYS-tRNAs + L-1-PHOSPHATIDYL-GLYCEROL = 3-Phosphatidyl-1'-(3'-O-L-lysyl)glycerol + LYS-tRNAs

Names: L-lysyl-tRNA:phosphatidylglycerol 3-O-lysyltransferase; LYSYLTRANSFERASE-RXN.c; lysyltransferase
EC numbers: 2.3.2.3 (lysyltransferase)
Source identifiers: ModelSEED rxn20065
MetaNetX MNXR175554
